A biochemical reaction

[Equation]
D-Glucuronate + NAD+ <=> D-Glucaro-1,5-lactone + NADH + H+

[Compounds]
NAD+ (C00003, C21H28N7O14P2)
NADH (C00004, C21H29N7O14P2)
H+ (C00080, H)
D-Glucuronate (C00191, C6H10O7)
D-Glucaro-1,5-lactone (C20890, C6H8O7)

[Substrate-product pairs]
NAD+ / NADH (RC00001)
D-Glucuronate / D-Glucaro-1,5-lactone (RC00066)

This reaction is D-glucuronate:NAD+ 1-oxidoreductase.
KEGG reaction R10842

[Enzymes]
1.2.1.36 retinal dehydrogenase (EC 1.1.1.203)

[Cross-references]
RHEA: 43503
